Compound: (S)-2-Hydroxypropylphosphonate
KEGG compound C06452

## Properties
  Formula: C3H9O4P
  Exact mass: 140.0238
  Mol weight: 140.07

## Reactions
  (S)-2-Hydroxypropylphosphonate + Hydrogen peroxide <=> Fosfomycin + 2 H2O (R08863, EC 1.11.1.23)
  Cytidine 5'-({hydroxy[(S)-2-hydroxypropyl]phosphonoyl}phosphate) + H2O <=> (S)-2-Hydroxypropylphosphonate + CMP (R12499, EC 3.6.1.-)

## Pathways
  Biosynthesis of various antibiotics (map00998)
  Metabolic pathways (map01100)
  Biosynthesis of secondary metabolites (map01110)

## Modules
  Fosfomycin biosynthesis, phosphoenolpyruvate => fosfomycin (M00903)

## Cross-references
  PubChem: 8685
  ChEBI: 1171
  PDB-CCD: S0H[PDBj]
  J-GLOBAL: J436.958K
